MNXR194292: reaction in the MetaNetX namespace

Reaction: 8-epi-ilicicolin H = ilicicolin H
Mass and charge balanced.

The same reaction in each source database:
- Rhea 64564: 8-epi-ilicicolin H = ilicicolin H
